# lumefantrine
Type: synthetic organic, approved drug

Targets:
-  (pIC50 8.6; plasmodium falciparum nf54; [3H]-hypoxanthine incorporation; PMID 22363211)
-  (pIC50 8.9; plasmodium falciparum v1/s; [3H]-hypoxanthine incorporation; PMID 22363211)
-  (pIC50 8.4; plasmodium falciparum d6; [3H]-hypoxanthine incorporation; PMID 22363211)
-  (pIC50 8.9; plasmodium falciparum 7g8; [3H]-hypoxanthine incorporation; PMID 22363211)
-  (pIC50 9.0; plasmodium falciparum k1; [3H]-hypoxanthine incorporation; PMID 22363211)
-  (pIC50 8.2; plasmodium falciparum tm90c2a; [3H]-hypoxanthine incorporation; PMID 22363211)
-  (pIC50 8.8; plasmodium falciparum w2; [3H]-hypoxanthine incorporation; PMID 22363211)